Reaction: Lysyl-proline (MNXM1371379) [side 1] = Lysyl-proline (MNXM1371379) [side 2]
Mass and charge balanced. Transport between compartments.
Compounds:
- Lysyl-proline (MNXM1371379; biggM:CE5869), C11H22N3O3, charge 1, SMILES [NH3+]CCCCC([NH3+])C(=O)N1CCCC1C(=O)[O-]

The same reaction in each source database:
- BiGG: Lysyl-proline [model boundary] = Lysyl-proline [extracellular]

Names: Lysyl-proline exchange

Source identifiers: BiGG EX_CE5869_e
MetaNetX MNXR142882
